COPS2 (COP9 constitutive photomorphogenic homolog subunit 2 (Arabidopsis))
Signalling relations curated in SPIKE. Organism: Homo sapiens.

- Member of: COP9 (complex)
- Interacts with: NR0B1 (IP) [PMID 16713569]; GFER [PMID 15304329]; THRA (IP) [PMID 16189514]; NFKBIA (IP) [PMID 17318178]; WRAP73 (Y2H) [PMID 17145710, 17353931]; ING2 (IP) [PMID 17929852]; ING1 (IP) [PMID 17929852]; RXRA (IP) [PMID 16189514]; RARA (IP) [PMID 16713569]; NIF3L1 (IP) [PMID 16713569]; IKBKE (Y2H) [PMID 17145710]